# 1-Deoxy-11-oxopentalenate
KEGG compound C20400

## Properties
- Formula: C15H20O3
- Exact mass: 248.1412
- Mol weight: 248.32

## Reactions
- 1-Deoxy-11-oxopentalenate + NADPH + H+ + Oxygen <=> Pentalenolactone D + NADP+ + H2O (R10154, EC 1.14.13.170)
- 1-Deoxy-11-oxopentalenate + NADPH + H+ + Oxygen <=> Neopentalenolactone D + NADP+ + H2O (R10155, EC 1.14.13.171)
- 1-Deoxy-11beta-hydroxypentalenate + NAD+ <=> 1-Deoxy-11-oxopentalenate + NADH + H+ (R10156, EC 1.1.1.340)

## Pathways
- Biosynthesis of various antibiotics (map00998)
- Metabolic pathways (map01100)
- Biosynthesis of secondary metabolites (map01110)

## Modules
- Pentalenolactone biosynthesis, farnesyl-PP => pentalenolactone (M00819)

## Classification
- Lipids > PR  Prenol lipids > PR01 Isoprenoids > PR0103 C15 isoprenoids (sesquiterpenes) > PR010374 Pentalenane sesquiterpenoids

## Cross-references
- PubChem: 163312138
- LIPIDMAPS: LMPR0103890003
